MNXR190323: Phosphoethanolamine methyl transferase(golgi)

Reaction: 3 S-adenosyl-L-homocysteine + 3 H(+) + phosphocholine = 3 S-adenosyl-L-methionine + phosphoethanolamine
Mass and charge balanced.

The same reaction in each source database:
- BiGG PETHMTg (Phosphoethanolamine methyl transferase(golgi)): 3 H+ + Choline phosphate C5H13NO4P + 3 S-Adenosyl-L-homocysteine = 3 S-Adenosyl-L-methionine + Ethanolamine phosphate C2H7NO4P
- Rhea 32291: phosphoethanolamine + 3 S-adenosyl-L-methionine = phosphocholine + 3 S-adenosyl-L-homocysteine + 3 H(+)
